TBPL1: pathway-derived functional interactions
Reactome functional interaction network. Organism: Homo sapiens.

TBPL1 is functionally linked, without direction, to [same complex, shared input] GTF2A2.